Isoquinoline alkaloid biosynthesis in Crypthecodinium cohnii
Subsystem of Berzins2022 - Crypthecodinium cohnii medium scale model (BioModels MODEL2112300001), a genome-scale metabolic model of Crypthecodinium cohnii. It holds 2 reactions.

1. Tyrosine transaminase, EC 2.6.1.1, 2.6.1.5, 2.6.1.9, 2.6.1.57
   2-Oxoglutarate + L-Tyrosine ⇌ L-Glutamate + 3-(4-Hydroxyphenyl)pyruvate  (cytoplasm)
   Note: Included by getKEGGModelForOrganism (using HMMs)

2. L-tyrosine,tetrahydrobiopterin:oxygen oxidoreductase(3-hydroxylating), EC 1.14.16.2
   Oxygen + L-Tyrosine + Tetrahydrobiopterin ⇌ 3,4-Dihydroxy-L-phenylalanine + 4a-Hydroxytetrahydrobiopterin  (cytoplasm)
   Note: Included by getKEGGModelForOrganism (using HMMs)